Tyr, Phe, Trp Biosynthesis in Mus musculus
Subsystem of iMM1415, a genome-scale metabolic model of Mus musculus. It holds 1 reaction and 1 gene.

1. L-Phenylalanine,tetrahydrobiopterin:oxygen oxidoreductase (4-hydroxylating) (PHETHPTOX2)
   O2 + L-Phenylalanine + Tetrahydrobiopterin => Tetrahydrobiopterin-4a-carbinolamine + L-Tyrosine  (cytosol)
   Genes: Pah